Pathway figure: Networks built using differentially expressed genes in uninfected macrophages from C57BL/6 and CBA mice
Paper: A comparison of two distinct murine macrophage gene expression profiles in response to Leishmania amazonensis infection. Christian M Probst, et al. BMC Microbiol. 2012;12:22-22. PMC3313874, F2
Possible Homo sapiens genes, matched automatically to the figure's text: EMB, RSAD2, PROX2, GDF15, MT1E, IL10RB, CTSC, AGTRAP, CADM1, HLA-C

Caption: Networks built using differentially expressed genes in uninfected macrophages from C57BL/6 and CBA mice. C57BL/6 and CBA macrophages were cultured separately and then processed for microarray analysis as described in Materials and Methods. The cell death and lipid metabolism network (A) and the cell-cell signaling and interaction network (B) were modeled using Ingenuity Pathway Analysis software v8.8 (IPA-Ingenuity Systems®). The above networks are displayed as a series of nodes (genes or gene products) and edges (or lines, corresponding to biological relationships between nodes). Nodes are displayed using shapes that represent the functional class of the gene product as indicated in the key. Nodes marked in green were found to be highly expressed in C57BL/6 macrophages in comparison to CBA. Nodes marked in red were found to be highly expressed in CBA macrophages compared to C57BL/6. The unmarked nodes were not identified in our samples; however, IPA® added them to the networks due to their high probability of involvement in a given network. The node color intensity is an indication of the degree of up-(green) or down-(red) regulation of genes observed in the biological network analysis from uninfected C57BL/6 macrophages compared to CBA cells. Solid lines denote direct interactions, whereas dotted lines represent indirect interactions between the genes represented in this network.
